Receptor ligands
Organism: Homo sapiens
Source: HGNC, mainclass

Members (100):
- AMH, ANGPT1, ANGPT2, ANGPT4, ANGPTL1, ANGPTL3, ANGPTL7, ANXA1, APELA, APP, AREG, ARF1, ARHGDIB, BID, C3, C5, CALM1, CALM2, CALM3, CAMP, CD274, CFLAR, CGA, CGB8, COPA, CORT, CSF3, CTSG, DEFB4A, EPO, F2, FGA, FGB, FGF1, FGF10, FGF2, FGF23, FGF3, FGF4, FGF5, FGF6, FGF7, FGF8, FGF9, FGG, FLT3LG, FN1, FSHB, GCG, GUCA2A
- GUCA2B, HEBP1, HTT, ICAM1, ICAM2, ICOSLG, INSL3, INSL5, LGALS1, LGALS3, LGALS3BP, LGALS9, LHB, LIF, LRRC4B, MMP1, MMP13, MT-RNR2, NCAN, NCR3LG1, NDP, PDCD1LG2, PPBP, PROC, PROK1, PROK2, PSAP, PTH, PTH2, PTHLH, PTN, QRFP, RAC1, RAC2, RAC3, RARRES2, RB1, RGS2, SAA1, SELPLG, SPP1, THPO, TRH, TSHB, UTS2, UTS2B, VCAM1, VTN, VWF, WIF1